Pathway figure: Schematic representation of a B
Paper: Unravelling a stearidonic acid-rich triacylglycerol biosynthetic pathway in the developing seeds of Buglossoides arvensis: A transcriptomic landscape. R. V. Sreedhar, et al. Sci Rep. 2017;7:10473. PMC5585386, F6
Candidate Homo sapiens genes, from OCR of the figure and alias matching: PC, ACY1, LPA, DGAT1, DGAT2

Caption: Schematic representation of a B. arvensis oil biosynthetic pathway rich in stearidonic acid. The relative expression of genes involved in fatty acid desaturation and triacylglycerol biosynthesis in developing seeds(6, 12, 18, 24, 30 DAF) and leaves of B. arvensis were analysed through qRT-PCR. Alpha-tubulin and clathrin adaptorcomplex (CAC) were used as internal reference genes. Fold change is represented as log2 in a heat map. Stage-1(6 DAF) was used as a calibrator and its expression was set as 1.0. ACP: acyl-Carrier protein; GL: galactolipid; G3P: sn-glycerol-3 phosphate; PA: phosphatidic acid; LPA; lysophosphatidic acid; LPC: lysophosphatidylcholine; DAG: diacylglycerol; TAG: triacylglycerol; PC: phosphatidylcholine. For full name of genes, see Table .
